MNXR135016: Taurocholic Acid transport in via proton symport

Reaction: PMF (MNXM01) [side 1] + taurocholate (MNXM1104296) [side 1] = PMF (MNXM01) [side 2] + taurocholate (MNXM1104296) [side 2]
Mass and charge balanced. Transport between compartments.
Compounds:
- PMF (MNXM01; mnx:PMF), H, charge 1, SMILES [H+]
- taurocholate (MNXM1104296; chebi:36257), C26H44NO7S, charge -1, SMILES C[C@H](CCC(=O)NCCS(=O)(=O)[O-])[C@H]1CC[C@H]2[C@@H]3[C@H](O)C[C@@H]4C[C@H](O)CC[C@]4(C)[C@H]3C[C@H](O)[C@]12C

The same reaction in each source database:
- ModelSEED rxn05731 (Taurocholic Acid transport in via proton symport): H+ [outside] + Taurocholate [outside] = H+ [inside] + Taurocholate [inside]
